# Stearyltrimethylammonium chloride
KEGG compound C18371
Also called: 1-Octadecanaminium, N,N,N-trimethyl-, chloride

[Properties]
Formula: C21H46N. Cl
Exact mass: 347.3319
Mol weight: 348.0496

[Classification]
Animal drugs in Japan > 95  Agents for external use > 956  Bath and disinfectants preparations > 9562  Disinfectants preparations

[Cross-references]
CAS: 112-03-8
PubChem: 124489045
ChEBI: 81710
